Category: Tears
Organism: Homo sapiens
Source: UniProt tissue, tissue

Members (8):
APOD, CST1, CST4, LGALS3BP, LTF, PLAT, SERPINA5, SLURP1